Pathway figure: Dysregulated phosphorylation in HCC progression
Paper: Unveiling the hidden regulators: how post-translational modifications influence the progression and treatment of hepatocellular carcinoma. Shuaiyong Qi, et al. Front Oncol. 2026 Feb 25;16(NA). PMC12975436, F2
Possible Homo sapiens genes, matched automatically to the figure's text: ATP8A2, WDTC1, MIR4435-2HG, AKT1, AKT2, AKT3, GPX4, KILH, KRT19, MAPK1, MAPK3, MAPK11, MAPK12, MAPK13, MAPK14, MAPK8, MAPK9, MAPK10, EPHB2, HYCC1

Caption: Dysregulated phosphorylation in HCC progression. The figure summarizes the pivotal role of protein phosphorylation in HCC pathogenesis. Under physiological conditions, kinases catalyze the transfer of a phosphate group (-PO4³-) from ATP to specific residues on substrate proteins, a reversible process regulated by phosphatases to maintain homeostasis. In HCC, this dynamic equilibrium is disrupted, leading to constitutive activation of oncogenic signaling pathways that drive malignant proliferation. Examples highlighted in this figure include: the LINC00978/MAPK/ERK axis promoting proliferation. the AKT/CKB/GPX4 axis, where AKT-mediated CKB phosphorylation (T133) leads to subsequent GPX4 phosphorylation (S104) and ferroptosis resistance and the Linc−KILH/KRT19/β−catenin axis, in which Linc−KILH inhibits KRT19 phosphorylation to facilitate β−catenin activation. Collectively, these dysregulated phosphorylation events converge to promote tumor progression, underscoring their potential as therapeutic targets
